One subsystem of iCHOv1_DG44, a genome-scale metabolic model of Cricetulus griseus: 3 reactions and 3 genes.
The model file names no subsystems; reactions are grouped by the subsystem or pathway that their identifiers have in BiGG, VMH, KEGG or MetaCyc, so a group may be only a fragment of its pathway.

- FAD + H2O => AMP + FMN + 2 H+ in the cytosol. FAD diphosphatase (EC 3.6.1.18, 3.6.1.9), encoded by Enpp1. Rhea 13890, 13889; KEGG R00160; MetaNetX MNXR99209.
- FMN + H2O => Phosphate + Riboflavin in the cytosol. Acid phosphatase (FMN) (EC 3.1.3.102, 3.1.3.2), encoded by Acp1 or Acp3. Rhea 35590, 35589; KEGG R00548; MetaNetX MNXR95393.
- FMN + H2O => Phosphate + Riboflavin in the extracellular space. Acid phosphatase  extracellular  secreted (EC 3.1.3.102, 3.1.3.2), no gene assigned. Rhea 35590, 35589; KEGG R00548; MetaNetX MNXR95393.

Subsystem: Riboflavin metabolism